Cyanoamino acid metabolism
Organism: Homo sapiens
Source: KEGG-PC, pathway

Members (3):
1. GBA3, GGT5, SHMT1